A biochemical reaction

## Equation
Narcotoline hemiacetal + NAD+ <=> Narcotoline + NADH + H+

## Compounds
NAD+ (C00003, C21H28N7O14P2)
NADH (C00004, C21H29N7O14P2)
H+ (C00080, H)
Narcotoline (C09593, C21H21NO7)
Narcotoline hemiacetal (C21600, C21H23NO7)

## Substrate-product pairs
Narcotoline / Narcotoline hemiacetal (RC03498)

## Pathways
Isoquinoline alkaloid biosynthesis (map00950)
Biosynthesis of secondary metabolites (map01110)

The reaction described above: narcotoline hemiacetal:NAD+ 1-oxidoreductase
KEGG reaction R11696

## Enzymes
noscapine synthase (EC 1.1.1.415)

## Orthologs
noscapine synthase (SDR1, NOS, K22098)
